Organism: Salmonella newport (strain SL254)

Member: Phosphoglycerol transferase I, gene mdoB (SNSL254_A4896), UniProt B4T4E6, EC 2.7.8.20
  a phosphatidylglycerol + a membrane-derived-oligosaccharide D-glucose = a 1,2-diacyl-sn-glycerol + a membrane-derived-oligosaccharide 6-(glycerophospho)-D-glucose.
  Location: Cell inner membrane; Multi-pass membrane protein
  Function: Transfers a phosphoglycerol residue from phosphatidylglycerol to the membrane-bound nascent glucan backbones.
  Evidence for the pathway: by sequence model
Member: Glucans biosynthesis protein C, gene mdoC (SNSL254_A1245), UniProt B4T2Y0, EC 2.1.-.-
  Location: Cell membrane; Multi-pass membrane protein
  Function: Necessary for the succinyl substitution of periplasmic glucans. Could catalyze the transfer of succinyl residues from the cytoplasmic side of the membrane to the nascent glucan backbones on the periplasmic side of the membrane.
  Evidence for the pathway: by sequence model

Pathway: osmoregulated periplasmic glucan (OPG) biosynthesis (glycan metabolism) in Salmonella newport (strain SL254).
